Left side:
- octadecanoyl-CoA [stearoyl-CoA(4−)]: CHEBI:57394; formula C39H66N7O17P3S, charge -4; SMILES CCCCCCCCCCCCCCCCCC(=O)SCCNC(=O)CCNC(=O)[C@H](O)C(C)(C)COP(=O)([O-])OP(=O)([O-])OC[C@H]1O[C@@H](n2cnc3c(N)ncnc32)[C@H](O)[C@@H]1OP(=O)([O-])[O-]
- O2 [dioxygen]: CHEBI:15379; formula O2, charge 0; SMILES O=O
Right side:
- (2E)-octadecenoyl-CoA [trans-2-octadecenoyl-CoA(4−)]: CHEBI:71412; formula C39H64N7O17P3S, charge -4; SMILES CCCCCCCCCCCCCCC/C=C/C(=O)SCCNC(=O)CCNC(=O)[C@H](O)C(C)(C)COP(=O)([O-])OP(=O)([O-])OC[C@H]1O[C@@H](n2cnc3c(N)ncnc32)[C@H](O)[C@@H]1OP(=O)([O-])[O-]
- H2O2 [hydrogen peroxide]: CHEBI:16240; formula H2O2, charge 0; SMILES OO
Reaction SMILES (left to right): CCCCCCCCCCCCCCCCCC(=O)SCCNC(=O)CCNC(=O)[C@H](O)C(C)(C)COP(=O)([O-])OP(=O)([O-])OC[C@H]1O[C@@H](N2C=NC3=C2N=CN=C3N)[C@H](O)[C@@H]1OP(=O)([O-])[O-].O=O>>CCCCCCCCCCCCCCC/C=C/C(=O)SCCNC(=O)CCNC(=O)[C@H](O)C(C)(C)COP(=O)([O-])OP(=O)([O-])OC[C@H]1O[C@@H](N2C=NC3=C2N=CN=C3N)[C@H](O)[C@@H]1OP(=O)([O-])[O-].[H]OO[H]
Status: approved, chemically balanced.

Enzymes curated in Swiss-Prot (7 proteins, 7 organisms):
- Homo sapiens (Human): ACOX1, Peroxisomal acyl-coenzyme A oxidase 1 (Q15067; physiological direction left-to-right; experimental; PMID:17458872)
- Rattus norvegicus (Rat): Acox1, Peroxisomal acyl-coenzyme A oxidase 1 (P07872; physiological direction left-to-right; curator inference; PMID:7462191)
- Bos taurus (Bovine): ACOX1, Peroxisomal acyl-coenzyme A oxidase 1 (Q3SZP5; physiological direction left-to-right; by similarity)
- Cavia porcellus (Guinea pig): ACOX1, Peroxisomal acyl-coenzyme A oxidase 1 (Q9Z1N0; physiological direction left-to-right; by similarity)
- Mus musculus (Mouse): Acox1, Peroxisomal acyl-coenzyme A oxidase 1 (Q9R0H0; physiological direction left-to-right; by similarity)
- Phascolarctos cinereus (Koala): ACOX1, Peroxisomal acyl-coenzyme A oxidase 1 (Q8HYL8; physiological direction left-to-right; by similarity)
- Pongo abelii (Sumatran orangutan) (Pongo pygmaeus abelii): ACOX1, Peroxisomal acyl-coenzyme A oxidase 1 (Q5RC19; physiological direction left-to-right; by similarity)

Literature: PMID:7462191

These participants make up RHEA:38971: octadecanoyl-CoA + O2 = (2E)-octadecenoyl-CoA + H2O2
Gene Ontology function: GO:0120524 long-chain fatty acyl-CoA oxidase activity
Specific form of: a long-chain 2,3-saturated fatty acyl-CoA + O2 = a long-chain (2E)-enoyl-CoA + H2O2 (RHEA:78851)
